Pathway figure: miRNA-766 induces cell apoptosis in human colon cancer through MDM4/p53
Paper: miRNA-766 induces apoptosis of human colon cancer cells through the p53/Bax signaling pathway by MDM4. Weirong Chen, et al. Exp Ther Med. 2019 May;17(5):4100-4108. PMC6468453, F6
Candidate Homo sapiens genes, from OCR of the figure and alias matching: TP53, MDM4, BAX

Caption: miRNA-766 induces cell apoptosis in human colon cancer through MDM4/p53. miRNA, microRNA; Bax, B-cell lymphoma 2-associated X protein.
